CLIC4: innate immunity interactions
Curated in InnateDB. Organism: Homo sapiens.

- HRH3 physically associates with CLIC4 (physical association). pull down, PMID 18302930
- HRH3 physically associates with CLIC4 (physical association). two hybrid, PMID 18302930